MNXR119516: arginine-acceptor transaminase

Reaction: 5-guanidino-2-oxopentanoate (MNXM1037) + an aminated amino group donor (MNXM4466) = a deaminated amine donor + L-arginine (MNXM739527)
Not balanced or not checked.
Compounds:
- 5-guanidino-2-oxopentanoate (MNXM1037; chebi:58489), C6H11N3O3, charge 0, SMILES NC(=[NH2+])NCCCC(=O)C(=O)[O-]
- an aminated amino group donor (MNXM4466; metacycM:Aminated-Amine-Donors), H6N*, charge 1, SMILES [H][*]([H])([H])[N+]([H])([H])[H]
- a deaminated amine donor (named as in the source reaction)
- L-arginine (MNXM739527; chebi:32682), C6H15N4O2, charge 1, SMILES NC(=[NH2+])NCCC[C@H]([NH3+])C(=O)[O-]
EC numbers: 2.6.1

The same reaction in each source database:
- MetaCyc RXN-15645 (arginine-acceptor transaminase): L-arginine + a deaminated amino group donor <=> 5-guanidino-2-oxopentanoate + an aminated amino group donor
- ModelSEED rxn47729 (arginine-acceptor transaminase): L-Arginine + Deaminated-Amine-Donors = 2-Oxo-5-guanidinopentanoate + Aminated-Amine-Donors
